Target: Granulocyte colony-stimulating factor receptor
Class: catalytic receptor
Family: Prolactin receptor family
Genes: human CSF3R; mouse Csf3r; rat Csf3r

Ligands:
- Endogenous: G-CSF [CSF3] (agonist, non-selective; human)
- Approved drug: pegfilgrastim (agonist; human)
- anumigilimab (antibody, binding; pKd 9.3; monkey)
- anumigilimab (antibody, binding; pKd 8.9; human)